TRNA-queuosine biosynthesis in Azotobacter vinelandii (strain DJ / ATCC BAA-1303)

Class: tRNA modification

Member: S-adenosylmethionine:tRNA ribosyltransferase-isomerase, gene queA (Avin_40490), UniProt C1DE77, EC 2.4.99.17
  7-aminomethyl-7-carbaguanosine(34) in tRNA + S-adenosyl-L-methionine = epoxyqueuosine(34) in tRNA + adenine + L-methionine + 2 H(+) [RHEA:32155]
  Location: Cytoplasm
  Evidence for the pathway: by sequence model
Member: NADPH-dependent 7-cyano-7-deazaguanine reductase, gene queF (Avin_15540), UniProt C1DRN1, EC 1.7.1.13
  7-aminomethyl-7-carbaguanine + 2 NADP(+) = 7-cyano-7-carbaguanine + 2 NADPH + 3 H(+) [RHEA:13409]
  Location: Cytoplasm
  Evidence for the pathway: by sequence model
Member: Queuine tRNA-ribosyltransferase, gene tgt (Avin_40480), UniProt C1DE76, EC 2.4.2.29
  7-aminomethyl-7-carbaguanine + guanosine(34) in tRNA = 7-aminomethyl-7-carbaguanosine(34) in tRNA + guanine [RHEA:24104]
  Cofactors: Zn(2+)
  Function: Catalyzes the base-exchange of a guanine (G) residue with the queuine precursor 7-aminomethyl-7-deazaguanine (PreQ1) at position 34 (anticodon wobble position) in tRNAs with GU(N) anticodons (tRNA-Asp, -Asn, -His and -Tyr). Catalysis occurs through a double-displacement mechanism. The nucleophile active site attacks the C1' of nucleotide 34 to detach the guanine base from the RNA, forming a covalent enzyme-RNA intermediate. The proton acceptor active site deprotonates the incoming PreQ1, allowing a nucleophilic attack on the C1' of the ribose to form the product. After dissociation, two additional enzymatic reactions on the tRNA convert PreQ1 to queuine (Q), resulting in the hypermodified nucleoside queuosine (7-(((4,5-cis-dihydroxy-2-cyclopenten-1-yl)amino)methyl)-7-deazaguanosine).
  Evidence for the pathway: by sequence model
